Data on one enzyme class from the literature (BRENDA) (part 4 of 4)

Aznar-Moreno, J.A.; Venegas-Caleron, M.; Martinez-Force, E.; Garces, R.; Salas, J.J. Acyl carrier proteins from sunflower (Helianthus annuus L.) seeds and their influence on FatA and FatB acyl-ACP thioesterase activities (2016), Planta, 244, 479-490 .
Organisms: Helianthus annuus
Substrates and products: oleoyl-[acyl-carrier protein] + H2O -> [acyl-carrier protein] + oleate (best substrate for isoform FatA); palmitoyl-[acyl-carrier protein] + H2O -> [acyl-carrier protein] + palmitate (best substrate for isoform FatB); stearoyl-[acyl-carrier protein] + H2O -> [acyl-carrier protein] + stearate
KM: 0.00084 mM for palmitoyl-[acyl-carrier protein] (isoform FatB, palmitoyl-[acyl-carrier protein] from Escherichia coli, at pH 8.0, temperature not specified in the publication); 0.0009 mM for stearoyl-[acyl-carrier protein] (isoform FatA, stearoyl-[acyl-carrier protein] from Escherichia coli, at pH 8.0, temperature not specified in the publication); 0.0009-0.002 mM for oleoyl-[acyl-carrier protein] (isoform FatB, oleoyl-[acyl-carrier protein] from Helianthus annuus, at pH 8.0, temperature not specified in the publication); 0.0011 mM for stearoyl-[acyl-carrier protein] (isoform FatB, stearoyl-[acyl-carrier protein] from Escherichia coli, at pH 8.0, temperature not specified in the publication); 0.0013 mM for palmitoyl-[acyl-carrier protein] (isoform FatA, palmitoyl-[acyl-carrier protein] from Escherichia coli, at pH 8.0, temperature not specified in the publication); 0.0013 mM for oleoyl-[acyl-carrier protein] (isoform FatB, oleoyl-[acyl-carrier protein] from Escherichia coli, at pH 8.0, temperature not specified in the publication); 0.0021 mM for oleoyl-[acyl-carrier protein] (isoform FatA, oleoyl-[acyl-carrier protein] from Escherichia coli, at pH 8.0, temperature not specified in the publication); 0.0021-0.0028 mM for oleoyl-[acyl-carrier protein] (isoform FatA, oleoyl-[acyl-carrier protein] from Helianthus annuus, at pH 8.0, temperature not specified in the publication); 0.004-0.0051 mM for palmitoyl-[acyl-carrier protein] (isoform FatB, palmitoyl-[acyl-carrier protein] from Helianthus annuus, at pH 8.0, temperature not specified in the publication); 0.0042-0.0049 mM for stearoyl-[acyl-carrier protein] (isoform FatA, stearoyl-[acyl-carrier protein] from Helianthus annuus, at pH 8.0, temperature not specified in the publication); 0.0045-0.0051 mM for palmitoyl-[acyl-carrier protein] (isoform FatA, palmitoyl-[acyl-carrier protein] from Helianthus annuus, at pH 8.0, temperature not specified in the publication); 0.0067-0.0128 mM for stearoyl-[acyl-carrier protein] (isoform FatB, stearoyl-[acyl-carrier protein] from Helianthus annuus, at pH 8.0, temperature not specified in the publication)
kcat: 0.18-0.7 s-1 for oleoyl-[acyl-carrier protein] (isoform FatB, oleoyl-[acyl-carrier protein] from Helianthus annuus, at pH 8.0, temperature not specified in the publication); 0.27 s-1 for stearoyl-[acyl-carrier protein] (isoform FatB, stearoyl-[acyl-carrier protein] from Escherichia coli, at pH 8.0, temperature not specified in the publication); 0.4 s-1 for stearoyl-[acyl-carrier protein] (isoform FatA, stearoyl-[acyl-carrier protein] from Escherichia coli, at pH 8.0, temperature not specified in the publication); 0.5 s-1 for palmitoyl-[acyl-carrier protein] (isoform FatA, palmitoyl-[acyl-carrier protein] from Escherichia coli, at pH 8.0, temperature not specified in the publication); 0.52 s-1 for palmitoyl-[acyl-carrier protein] (isoform FatB, palmitoyl-[acyl-carrier protein] from Escherichia coli, at pH 8.0, temperature not specified in the publication); 1.19 s-1 for oleoyl-[acyl-carrier protein] (isoform FatB, oleoyl-[acyl-carrier protein] from Escherichia coli, at pH 8.0, temperature not specified in the publication); 3.5-4.2 s-1 for palmitoyl-[acyl-carrier protein] (isoform FatA, palmitoyl-[acyl-carrier protein] from Helianthus annuus, at pH 8.0, temperature not specified in the publication); 3.66 s-1 for stearoyl-[acyl-carrier protein] (isoform FatA, stearoyl-[acyl-carrier protein] from Helianthus annuus, at pH 8.0, temperature not specified in the publication); 9.4-9.6 s-1 for palmitoyl-[acyl-carrier protein] (isoform FatB, palmitoyl-[acyl-carrier protein] from Helianthus annuus, at pH 8.0, temperature not specified in the publication); 11.4 s-1 for oleoyl-[acyl-carrier protein] (isoform FatA, oleoyl-[acyl-carrier protein] from Escherichia coli, at pH 8.0, temperature not specified in the publication); 17.3-25.5 s-1 for oleoyl-[acyl-carrier protein] (isoform FatA, oleoyl-[acyl-carrier protein] from Helianthus annuus, at pH 8.0, temperature not specified in the publication); 20.4-26.5 s-1 for stearoyl-[acyl-carrier protein] (isoform FatB, stearoyl-[acyl-carrier protein] from Helianthus annuus, at pH 8.0, temperature not specified in the publication)
kcat/KM: 90-850 mM-1 s-1 for oleoyl-[acyl-carrier protein] (isoform FatB, oleoyl-[acyl-carrier protein] from Helianthus annuus, at pH 8.0, temperature not specified in the publication); 240 mM-1 s-1 for stearoyl-[acyl-carrier protein] (isoform FatB, stearoyl-[acyl-carrier protein] from Escherichia coli, at pH 8.0, temperature not specified in the publication); 400 mM-1 s-1 for palmitoyl-[acyl-carrier protein] (isoform FatA, palmitoyl-[acyl-carrier protein] from Escherichia coli, at pH 8.0, temperature not specified in the publication); 400 mM-1 s-1 for stearoyl-[acyl-carrier protein] (isoform FatA, stearoyl-[acyl-carrier protein] from Escherichia coli, at pH 8.0, temperature not specified in the publication); 620 mM-1 s-1 for palmitoyl-[acyl-carrier protein] (isoform FatB, palmitoyl-[acyl-carrier protein] from Escherichia coli, at pH 8.0, temperature not specified in the publication); 760-850 mM-1 s-1 for palmitoyl-[acyl-carrier protein] (isoform FatA, palmitoyl-[acyl-carrier protein] from Helianthus annuus, at pH 8.0, temperature not specified in the publication); 810-1300 mM-1 s-1 for stearoyl-[acyl-carrier protein] (isoform FatA, stearoyl-[acyl-carrier protein] from Helianthus annuus, at pH 8.0, temperature not specified in the publication); 910 mM-1 s-1 for oleoyl-[acyl-carrier protein] (isoform FatB, oleoyl-[acyl-carrier protein] from Escherichia coli, at pH 8.0, temperature not specified in the publication); 1900-2400 mM-1 s-1 for palmitoyl-[acyl-carrier protein] (isoform FatB, palmitoyl-[acyl-carrier protein] from Helianthus annuus, at pH 8.0, temperature not specified in the publication); 2100-3200 mM-1 s-1 for stearoyl-[acyl-carrier protein] (isoform FatB, stearoyl-[acyl-carrier protein] from Helianthus annuus, at pH 8.0, temperature not specified in the publication); 5400 mM-1 s-1 for oleoyl-[acyl-carrier protein] (isoform FatA, oleoyl-[acyl-carrier protein] from Escherichia coli, at pH 8.0, temperature not specified in the publication); 7400-12300 mM-1 s-1 for oleoyl-[acyl-carrier protein] (isoform FatA, oleoyl-[acyl-carrier protein] from Helianthus annuus, at pH 8.0, temperature not specified in the publication)
Cloning: expressed in Escherichia coli
Purification: Ni-NTA column chromatography

Kalinger, R.S.; Rowland, O. Determinants of substrate specificity in a catalytically diverse family of acyl-ACP thioesterases from plants (2023), BMC Plant Biol., 23, 0001.
Organisms: Arabidopsis thaliana, Medicago truncatula, Zea mays
Function: physiological function (exchange of regions of amino acid sequence between ALT-type thioesterases from Arabidopsis thaliana, Medicago truncatula, and Zea mays to create chimeric ALT proteins. The presence of a 31-CQH[G/C]RH-36 motif on the central alpha-helix shifts chain-length specificity towards 12-14 carbon chains, and is a core determinant of substrate specificity in ALT-type thioesterases with preference for 12-14 carbon 3-hydroxyacyl- and beta-ketoacyl-ACP substrates. To be functional, an additional 108-KXXA-111 motif and compatible sequence spanning aa77-93 of the surrounding beta-sheet must also be present. Amino acis 77-93 play a significant role in dictating whether an ALT will prefer up to 10-carbon or above 12-carbon acyl chain-lengths, and aa91-96 influence selectivity for substrates of fully or partially reduced oxidation states. Amino acids 64-67 on the hot dog-fold beta-sheet are important for enabling an ALT to act on 3-hydroxy fatty acyl-ACP substrates) [Medicago truncatula, Zea mays, Arabidopsis thaliana]

Enzyme: EC 3.1.2.14: oleoyl-[acyl-carrier-protein] hydrolase.
Aznar-Moreno 2016, Names used: acyl-ACP thioesterase; FatA; FatB
Kalinger 2023, Protein: ALT3 (Q8W583), ALT4 (F4HX80) (ALT3 (Q8W583): isoform ALT3; ALT4 (F4HX80): isoform ALT4) [Arabidopsis thaliana]; MTR_5g056230 (G7K1I0) (isoform ALT1) [Medicago truncatula]; A0A1D6HF47 (isoform ALT3) [Zea mays]
Kalinger 2023, Names used: acyl-lipd thioesterase [Zea mays]; acyl-lipid thioesterase [Medicago truncatula, Arabidopsis thaliana]; ALT1 [Medicago truncatula]; ALT3 [Zea mays, Arabidopsis thaliana]; ALT4 [Arabidopsis thaliana]; pollen thioesterase [Zea mays]